11,12-EET
KEGG compound C14770
Also called: (5Z,8Z,14Z)-11,12-Epoxyeicosa-5,8,14-trienoic acid; (5Z,8Z,14Z)-11,12-Epoxyicosa-5,8,14-trienoic acid

Properties:
* Formula: C20H32O3
* Exact mass: 320.2351
* Mol weight: 320.47

Reactions:
* Arachidonate + Oxygen + NADPH + H+ <=> 11,12-EET + NADP+ + H2O (R07050, EC 1.14.14.1, 1.14.14.-)
* 11,12-EET + H2O <=> 11,12-DHET (R07109, EC 3.3.2.10)

Pathways:
* Arachidonic acid metabolism (map00590)
* Metabolic pathways (map01100)
* Vascular smooth muscle contraction (map04270)
* Serotonergic synapse (map04726)
* Ovarian steroidogenesis (map04913)

Classification:
* Lipids > FA  Fatty acyls > FA03 Eicosanoids > FA0308 Epoxyeicosatrienoic acids

Cross-references:
* PubChem: 17395768
* ChEBI: 171868 34130
* LIPIDMAPS: LMFA03080004
* NIKKAJI: J428.163B
